Type: protein
Organism: Homo sapiens

Curated causal relations that act on it:
MYOD1/SWI/SNF complex (complex: MYOD1, PBX1, SWI/SNF complex) increases the expression of [this protein] by transcriptional regulation (indirect).
  Evidence (PMID 15870273; Homo sapiens, muscle): Swi/snf enzymes are necessary for myod to activate muscle gene transcription / myod increased the expression of 94 genes and decreased that of 70 genes /these 94 genes (represented by 96 array features) were analyzed for their dependence on a functional brg1-based swi/snf complex. In the presence of dominant-negative brg1, 29 genes did not achieve full activation by myod, as determined by statistical criteria (q 0.05) and a twofold or more decrease in expression level (table 1; see also table s1 in the supplemental material)

mir-143 (microRNA) down-regulates the quantity of [this protein] by post transcriptional regulation.
  Evidence (PMID 29506532; Homo sapiens): The results indicated that CADM2 is a direct target of miR-10b in HCC cells and miR-10b/CADM2 modulates EMT process and migration ability via focal adhesion kinase (FAK) /AKT signaling pathway in HCC

Regulated entity: IGFBP5
Identifier: P24593
Protein name: Insulin-like growth factor-binding protein 5